iECO26_1355: Murein Recycling
Organism: Escherichia coli O26:H11 str. 11368
38 reactions and 29 genes.

- D-Alanyl-D-alanine + H2O => 2 D-Alanine in the cytosol. D-alanine-D-alanine dipeptidase (EC 3.4.13.22), encoded by ddpX.
- H2O + Two disacharide linked murein units, tripeptide crosslinked tripeptide (A2pm->A2pm) (middle of chain) => Two linked disacharide tripeptide murein units (uncrosslinked, middle of chain) in the periplasm. Murein L,D-endopeptidase (murein3px3p) (periplasm), no gene assigned.
- Two linked disacharide tripeptide murein units (uncrosslinked, middle of chain) => 2 N-Acetyl-D-glucosamine(anhydrous)N-Acetylmuramyl-tripeptide in the periplasm. Murein lytic transglycosylase (murein3p3p) (periplasm), encoded by emtA or mltC or yfhD or slt or mltA or mltB.
- N-Acetyl-D-glucosamine(anhydrous)N-Acetylmuramyl-tripeptide + H2O => L-alanine-D-glutamate-meso-2,6-diaminoheptanedioate + N-Acetyl-D-glucosamine(anhydrous)N-Acetylmuramic acid in the periplasm. N-Acetyl-D-glucosamine(anhydrous)N-Acetylmuramyl-tripeptide amidase (periplasm), encoded by amiA or amiC or amiB.
- L-alanine-D-glutamate-meso-2,6-diaminoheptanedioate [periplasm] + ATP [cytosol] + H2O [cytosol] => L-alanine-D-glutamate-meso-2,6-diaminoheptanedioate [cytosol] + ADP [cytosol] + H+ [cytosol] + Phosphate [cytosol]. Tripeptide (LalaDgluMdap) transport via ABC system (periplasm), encoded by mppA and oppB and oppC and oppD and oppF.
- L-alanine-D-glutamate-meso-2,6-diaminoheptanedioate + H2O => Meso-2,6-Diaminoheptanedioate + L-alanine-D-glutamate in the cytosol. L-alanyl-gamma-D-glutamyl-meso-diaminopimelate hydrolase, encoded by mpaA.
- L-alanine-D-glutamate <=> L-alanine-L-glutamate in the cytosol. L-alanyl-gamma-glutamate epimerase (EC 5.1.1.20), encoded by ycjG.
- L-alanine-L-glutamate + H2O => L-Alanine + L-Glutamate in the cytosol. L-alanyl-gamma-L-glutamate peptidase (EC 3.4.13.18), encoded by pepD.
- L-alanine-D-glutamate-meso-2,6-diaminoheptanedioate + ATP + UDP-N-acetylmuramate => ADP + H+ + Phosphate + UDP-N-acetylmuramoyl-L-alanyl-D-gamma-glutamyl-meso-2,6-diaminopimelate in the cytosol. UDP-N-acetylmuramate:L-alanyl-gamma-D-glutamyl-meso-diaminopimelate ligase, encoded by mpl.
- N-Acetyl-D-glucosamine(anhydrous)N-Acetylmuramic acid [periplasm] + H+ [periplasm] => N-Acetyl-D-glucosamine(anhydrous)N-Acetylmuramic acid [cytosol] + H+ [cytosol]. GlcNAc-anhMurNAc transport in via proton symport (periplasm), encoded by ampG.
- N-Acetyl-D-glucosamine(anhydrous)N-Acetylmuramic acid + H2O => N-Acetyl-D-glucosamine + 1,6-anhydrous-N-Acetylmuramate in the cytosol. N-Acetyl-D-glucosamine(anhydrous)N-Acetylmuramyl beta -1,4-N-acetylglucosaminidase, encoded by nagZ.
- N-Acetyl-D-glucosamine + ATP => N-Acetyl-D-glucosamine 6-phosphate + ADP + H+ in the cytosol. N-acetylglucosamine kinase (EC 2.7.1.59), encoded by ycfX.
- 1,6-anhydrous-N-Acetylmuramate + ATP + H2O => N-acetylmuramate 6-phosphate + ADP + H+ in the cytosol. 1,6-anhydrous-N-Acetylmuramate kinase, encoded by anmK.
- N-Acetyl-D-glucosamine(anhydrous)N-Acetylmuramyl-tripeptide [periplasm] + H+ [periplasm] => N-Acetyl-D-glucosamine(anhydrous)N-Acetylmuramyl-tripeptide [cytosol] + H+ [cytosol]. GlcNAc-anhMurNAc tripeptide transport in via proton symport (periplasm), encoded by ampG.
- N-Acetyl-D-glucosamine(anhydrous)N-Acetylmuramyl-tripeptide + H2O => L-alanine-D-glutamate-meso-2,6-diaminoheptanedioate + N-Acetyl-D-glucosamine(anhydrous)N-Acetylmuramic acid in the cytosol. N-Acetyl-D-glucosamine(anhydrous)N-Acetylmuramyl-tripeptide amidase, encoded by ampD.
- N-Acetyl-D-glucosamine(anhydrous)N-Acetylmuramyl-tripeptide + H2O => N-Acetyl-D-glucosamine + 1,6-anhydrous-N-Acetylmuramyl-tripeptide in the cytosol. N-Acetyl-D-glucosamine(anhydrous)N-Acetylmuramyl-tripeptide beta -1,4-N-acetylglucosaminidase, encoded by nagZ.
- 1,6-anhydrous-N-Acetylmuramyl-tripeptide + H2O => L-alanine-D-glutamate-meso-2,6-diaminoheptanedioate + 1,6-anhydrous-N-Acetylmuramate in the cytosol. Anhydrous-N-Acetylmuramyl-tripeptide amidase, encoded by ampD.
- H2O + Two disacharide linked murein units, tripeptide crosslinked tetrapeptide (A2pm->D-ala) (middle of chain) => Two linked disacharide tetrapeptide and tripeptide murein units (uncrosslinked, middle of chain) in the periplasm. Murein D,D-endopeptidase (murein3px4p) (periplasm), encoded by dacB or mepA or pbpG.
- Two linked disacharide tetrapeptide and tripeptide murein units (uncrosslinked, middle of chain) => N-Acetyl-D-glucosamine(anhydrous)N-Acetylmuramyl-tripeptide + N-Acetyl-D-glucosamine(anhydrous)N-Acetylmuramyl-tetrapeptide in the periplasm. Murein lytic transglycosylase (murein4p3p) (periplasm), encoded by emtA or yfhD or mltC or slt or mltA or mltB.
- N-Acetyl-D-glucosamine(anhydrous)N-Acetylmuramyl-tetrapeptide + H2O => L-alanine-D-glutamate-meso-2,6-diaminoheptanedioate-D-alanine + N-Acetyl-D-glucosamine(anhydrous)N-Acetylmuramic acid in the periplasm. N-Acetyl-D-glucosamine(anhydrous)N-Acetylmuramyl-tetrapeptide amidase (periplasm), encoded by amiA or amiC or amiB.
- L-alanine-D-glutamate-meso-2,6-diaminoheptanedioate-D-alanine + H2O => L-alanine-D-glutamate-meso-2,6-diaminoheptanedioate + D-Alanine in the periplasm. Tetrapeptide L,D-carboxypeptidase (periplasm), no gene assigned.
- L-alanine-D-glutamate-meso-2,6-diaminoheptanedioate-D-alanine [periplasm] + ATP [cytosol] + H2O [cytosol] => L-alanine-D-glutamate-meso-2,6-diaminoheptanedioate-D-alanine [cytosol] + ADP [cytosol] + H+ [cytosol] + Phosphate [cytosol]. Tetrapeptide (LalaDgluMdapDala) transport via ABC system (periplasm), encoded by oppA and oppB and oppC and oppD and oppF.
- L-alanine-D-glutamate-meso-2,6-diaminoheptanedioate-D-alanine + H2O => L-alanine-D-glutamate-meso-2,6-diaminoheptanedioate + D-Alanine in the cytosol. Tetrapeptide L,D-carboxypeptidase, encoded by ldcA.
- L-alanine-D-glutamate-meso-2,6-diaminoheptanedioate-D-alanine + ATP + UDP-N-acetylmuramate => ADP + H+ + Phosphate + UDP-N-acetylmuramoyl-L-alanyl-D-gamma-glutamyl-meso-2,6-diaminopimelate-D-alanine in the cytosol. UDP-N-acetylmuramate:L-alanyl-gamma-D-glutamyl-meso-diaminopimelate-D-alanine ligase, encoded by mpl.
- H2O + UDP-N-acetylmuramoyl-L-alanyl-D-gamma-glutamyl-meso-2,6-diaminopimelate-D-alanine => D-Alanine + UDP-N-acetylmuramoyl-L-alanyl-D-gamma-glutamyl-meso-2,6-diaminopimelate in the cytosol. UDP-N-acetylmuramoyl-L-alanyl-D-gamma-glutamyl-meso-2,6-diaminopimelate-D-alanine L,D-carboxypeptidase, encoded by ldcA.
- N-Acetyl-D-glucosamine(anhydrous)N-Acetylmuramyl-tetrapeptide + H2O => D-Alanine + N-Acetyl-D-glucosamine(anhydrous)N-Acetylmuramyl-tripeptide in the periplasm. N-Acetyl-D-glucosamine(anhydrous)N-Acetylmuramyl-tetrapeptide L,D-carboxypeptidase (periplasmic), no gene assigned.
- N-Acetyl-D-glucosamine(anhydrous)N-Acetylmuramyl-tetrapeptide [periplasm] + H+ [periplasm] => N-Acetyl-D-glucosamine(anhydrous)N-Acetylmuramyl-tetrapeptide [cytosol] + H+ [cytosol]. GlcNAc-anhMurNAc tetrapeptide transport in via proton symport (periplasm), encoded by ampG.
- N-Acetyl-D-glucosamine(anhydrous)N-Acetylmuramyl-tetrapeptide + H2O => L-alanine-D-glutamate-meso-2,6-diaminoheptanedioate-D-alanine + N-Acetyl-D-glucosamine(anhydrous)N-Acetylmuramic acid in the cytosol. N-Acetyl-D-glucosamine(anhydrous)N-Acetylmuramyl-tetrapeptide amidase, encoded by ampD.
- N-Acetyl-D-glucosamine(anhydrous)N-Acetylmuramyl-tetrapeptide + H2O => D-Alanine + N-Acetyl-D-glucosamine(anhydrous)N-Acetylmuramyl-tripeptide in the cytosol. N-Acetyl-D-glucosamine(anhydrous)N-Acetylmuramyl-tetrapeptide L,D-carboxypeptidase, encoded by ldcA.
- N-Acetyl-D-glucosamine(anhydrous)N-Acetylmuramyl-tetrapeptide + H2O => N-Acetyl-D-glucosamine + 1,6-anhydrous-N-Acetylmuramyl-tetrapeptide in the cytosol. N-Acetyl-D-glucosamine(anhydrous)N-Acetylmuramyl-tetrapeptide beta -1,4-N-acetylglucosaminidase, encoded by nagZ.
- 1,6-anhydrous-N-Acetylmuramyl-tetrapeptide + H2O => L-alanine-D-glutamate-meso-2,6-diaminoheptanedioate-D-alanine + 1,6-anhydrous-N-Acetylmuramate in the cytosol. Anhydrous-N-Acetylmuramyl-tetrapeptide amidase, encoded by ampD.
- 1,6-anhydrous-N-Acetylmuramyl-tetrapeptide + H2O => D-Alanine + 1,6-anhydrous-N-Acetylmuramyl-tripeptide in the cytosol. Anhydrous-N-Acetylmuramyl-tetrapeptide L,D-carboxypeptidase, encoded by ldcA.
- H2O + Two disacharide linked murein units, pentapeptide crosslinked tetrapeptide (A2pm->D-ala) (middle of chain) => Two linked disacharide pentapeptide and tetrapeptide murein units (uncrosslinked, middle of chain) in the periplasm. Murein D,D-endopeptidase (murein5px4p) (periplasm), encoded by dacB or mepA or pbpG.
- H2O + Three disacharide linked murein units (tetrapeptide crosslinked tetrapeptide (A2pm->D-ala) & tetrapeptide corsslinked tetrapeptide (A2pm->D-ala)) (middle of chain) => Three disacharide linked murein units (tetrapeptide crosslinked tetrapeptide (A2pm->D-ala), one uncrosslinked tetrapaptide) (middle of chain) in the periplasm. Murein D,D-endopeptidase (murein4px4px4p) (periplasm), encoded by dacB or mepA or pbpG.
- Three disacharide linked murein units (tetrapeptide crosslinked tetrapeptide (A2pm->D-ala), one uncrosslinked tetrapaptide) (middle of chain) => N-Acetyl-D-glucosamine(anhydrous)N-Acetylmuramyl-tetrapeptide + Two disacharide linked murein units, tetrapeptide corsslinked tetrapeptide (A2pm->D-ala) (middle of chain) in the periplasm. Murein lytic transglycosylase (murein4px4p4p) (periplasm), encoded by mltB or emtA or mltC or yfhD or slt or mltA.
- H2O + Two disacharide linked murein units, tetrapeptide corsslinked tetrapeptide (A2pm->D-ala) (middle of chain) => Two linked disacharide tetrapeptide murein units (uncrosslinked, middle of chain) in the periplasm. Murein D,D-endopeptidase (murein4px4p) (periplasm), encoded by dacB or mepA or pbpG.
- Two linked disacharide tetrapeptide murein units (uncrosslinked, middle of chain) => 2 N-Acetyl-D-glucosamine(anhydrous)N-Acetylmuramyl-tetrapeptide in the periplasm. Murein lytic transglycosylase (murein4p4p) (periplasm), encoded by yfhD or mltC or slt or mltA or mltB or emtA.
- H2O + Two disacharide linked murein units, pentapeptide corsslinked tripeptide (A2pm->A2pm) (middle of chain) => Two linked disacharide pentapeptide and tripeptide murein units (uncrosslinked, middle of chain) in the periplasm. Murein L,D-endopeptidase (murein5px3p) (periplasm), no gene assigned.

Genes: mppA, oppB, oppC, oppD, oppF, ycfX, ldcA, oppA, ampD, amiA, amiC, amiB, nagZ, ampG, ddpX, ycjG, anmK, dacB, mepA, pbpG, yfhD, mltC, slt, mltA, mltB, emtA, mpaA, pepD, mpl